SGA 360
Mus musculus, Comparative Toxicogenomics Database, MeSH C551534

SGA 360 results in decreased expression of mRNA:
- Fdft1, Hmgcr, Idi1, Scd1 (PMID 31225620)
- Cxcl5 (PMID 28973351)

SGA 360 results in decreased expression of protein:
- Cxcl5 (PMID 28973351)
- Il17a (PMID 25716673)

Interactions in context:
- AHR gene mutant form inhibits the reaction [SGA 360 results in decreased expression of HMGCR mRNA] (PMID 31225620)
- AHR gene mutant form inhibits the reaction [SGA 360 results in decreased expression of IDI1 mRNA] (PMID 31225620)
- AHR protein affects the reaction [SGA 360 inhibits the reaction [Tetradecanoylphorbol Acetate results in increased expression of IL10 mRNA]] (PMID 20423157)
- AHR protein affects the reaction [SGA 360 inhibits the reaction [Tetradecanoylphorbol Acetate results in increased expression of IL1B mRNA]] (PMID 20423157)
- AHR protein affects the reaction [SGA 360 inhibits the reaction [Tetradecanoylphorbol Acetate results in increased expression of IL6 mRNA]] (PMID 20423157)
- AHR protein affects the reaction [SGA 360 inhibits the reaction [Tetradecanoylphorbol Acetate results in increased expression of PTGS2 mRNA]] (PMID 20423157)
- AHR protein affects the reaction [SGA 360 inhibits the reaction [Tetradecanoylphorbol Acetate results in increased expression of SAA3 mRNA]] (PMID 20423157)
- AHR protein affects the susceptibility to SGA 360 (PMID 20423157)
- SGA 360 binds to and affects the activity of AHR protein (PMID 25716673)
- SGA 360 inhibits the reaction [IL1B protein results in increased expression of CXCL5 mRNA] (PMID 28973351)
- SGA 360 inhibits the reaction [IL1B protein results in increased expression of CXCL5 protein] (PMID 28973351)
- SGA 360 inhibits the reaction [Tetradecanoylphorbol Acetate results in increased expression of IL10 mRNA] (PMID 20423157)
- SGA 360 inhibits the reaction [Tetradecanoylphorbol Acetate results in increased expression of IL1B mRNA] (PMID 20423157)
- SGA 360 inhibits the reaction [Tetradecanoylphorbol Acetate results in increased expression of IL6 mRNA] (PMID 20423157)
- SGA 360 inhibits the reaction [Tetradecanoylphorbol Acetate results in increased expression of PTGS2 mRNA] (PMID 20423157)
- SGA 360 inhibits the reaction [Tetradecanoylphorbol Acetate results in increased expression of SAA3 mRNA] (PMID 20423157)

Effects on cell and tissue processes:
- SGA 360 results in increased negative regulation of T-helper 17 cell differentiation, in Spleen, T-Lymphocytes, Helper-Inducer (PMID 25716673)
- AHR gene mutant form inhibits the reaction [SGA 360 results in decreased sebaceous gland development], in Ear, Sebaceous Glands (PMID 31225620)
- SGA 360 results in decreased sebaceous gland development, in Ear, Sebaceous Glands (PMID 31225620)
